Organism: Saccharomyces cerevisiae S288C
EC: 6.1.1.20
Location: Cytoplasm
General function: Involved in RNA binding
Specific function: ATP + L-phenylalanine + tRNA(Phe) = AMP + diphosphate + L-phenylalanyl-tRNA(Phe)

## Metabolites
Adenosine monophosphate; Adenosine triphosphate; Pyrophosphate; L-Phenylalanine

## Gene Ontology
Component: intracellular part; cytoplasm; cell part
Function: nucleoside binding; purine nucleoside binding; ion binding; adenyl nucleotide binding; cation binding; adenyl ribonucleotide binding; metal ion binding; ATP binding; magnesium ion binding; ligase activity, forming carbon-oxygen bonds; nucleic acid binding; ligase activity, forming aminoacyl-tRNA and related compounds; RNA binding; catalytic activity; aminoacyl-tRNA ligase activity; nucleotide binding; phenylalanine-tRNA ligase activity; ligase activity; binding
Process: tRNA aminoacylation for protein translation; macromolecule biosynthetic process; cellular macromolecule biosynthetic process; translation; metabolic process; cellular macromolecule metabolic process; phenylalanyl-tRNA aminoacylation; macromolecule metabolic process; RNA metabolic process; ncRNA metabolic process; tRNA metabolic process; biosynthetic process; tRNA aminoacylation

## References
PMID 3049607, PMID 9169871, PMID 14562106, PMID 17563356, PMID 18407956

Protein: Phenylalanyl-tRNA synthetase beta chain (FRS1, YLR060W, UniProt P15624); also called Phenylalanine--tRNA ligase beta chain, PheRS